MNXR103169: 1-(5-phosphoribosyl)-5-[(5-phosphoribosylamino)methylideneamino]imidazole-4-carboxamide isomerase, chloroplast

Reaction: 1-(5-phospho-beta-D-ribosyl)-5-[(5-phospho-beta-D-ribosylamino)methylideneamino]imidazole-4-carboxamide = 5-[(5-phospho-1-deoxy-D-ribulos-1-ylimino)methylamino]-1-(5-phospho-beta-D-ribosyl)imidazole-4-carboxamide
Mass and charge balanced.
Compounds:
- 1-(5-phospho-beta-D-ribosyl)-5-[(5-phospho-beta-D-ribosylamino)methylideneamino]imidazole-4-carboxamide (MNXM1397; chebi:58435), C15H21N5O15P2, charge -4, SMILES NC(=O)C1=C(/N=C/N[C@@H]2O[C@H](COP(=O)([O-])[O-])[C@@H](O)[C@H]2O)N([C@@H]2O[C@H](COP(=O)([O-])[O-])[C@@H](O)[C@H]2O)C=N1
- 5-[(5-phospho-1-deoxy-D-ribulos-1-ylimino)methylamino]-1-(5-phospho-beta-D-ribosyl)imidazole-4-carboxamide (MNXM1408; chebi:58525), C15H21N5O15P2, charge -4, SMILES NC(=O)C1=C(NC=NCC(=O)[C@H](O)[C@H](O)COP(=O)([O-])[O-])N([C@@H]2O[C@H](COP(=O)([O-])[O-])[C@@H](O)[C@H]2O)C=N1
EC numbers: 5.3.1.16 (1-(5-phosphoribosyl)-5-[(5-phosphoribosylamino)methylideneamino]imidazole-4-carboxamide isomerase)

The same reaction in each source database:
- BiGG PRICIh (1-(5-phosphoribosyl)-5-[(5-phosphoribosylamino)methylideneamino]imidazole-4-carboxamide isomerase, chloroplast): 5-[(5-phospho-1-deoxyribulos-1-ylamino)methylideneamino]-1-(5-phosphoribosyl)imidazole-4-carboxamide = 1-(5-Phosphoribosyl)-5-[(5-phosphoribosylamino)methylideneamino]imidazole-4-carboxamide
- BiGG PRMICI (1-(5-phosphoribosyl)-5-[(5-phosphoribosylamino)methylideneamino)imidazole-4-carboxamide isomerase): 5-[(5-phospho-1-deoxyribulos-1-ylamino)methylideneamino]-1-(5-phosphoribosyl)imidazole-4-carboxamide = 1-(5-Phosphoribosyl)-5-[(5-phosphoribosylamino)methylideneamino]imidazole-4-carboxamide
- KEGG R04640 (N-(5'-phospho-D-ribosylformimino)-5-amino-1- (5''-phospho-D-ribosyl)-4-imidazolecarboxamide ketol-isomerase; 1-(5-phospho-beta-D-ribosyl)-5-[(5-phospho-beta-D-ribosylamino)methylideneamino]imidazole-4-carboxamide aldose-ketose-isomerase): 5-(5-Phospho-D-ribosylaminoformimino)-1-(5-phosphoribosyl)-imidazole-4-carboxamide <=> N-(5'-Phospho-D-1'-ribulosylformimino)-5-amino-1-(5''-phospho-D-ribosyl)-4-imidazolecarboxamide
- MetaCyc PRIBFAICARPISOM-RXN: 1-(5-phospho-beta-D-ribosyl)-5-[(5-phosphoribosylamino)methylideneamino]imidazole-4-carboxamide => phosphoribulosylformimino-AICAR-phosphate
- Rhea 15469: 1-(5-phospho-beta-D-ribosyl)-5-[(5-phospho-beta-D-ribosylamino)methylideneamino]imidazole-4-carboxamide = 5-[(5-phospho-1-deoxy-D-ribulos-1-ylimino)methylamino]-1-(5-phospho-beta-D-ribosyl)imidazole-4-carboxamide
- SABIO-RK 4302: 5-(5-Phospho-D-ribosylaminoformimino)-1-(5-phosphoribosyl)- imidazole-4-carboxamide = N-(5'-Phospho-D-1'-ribulosylformimino)-5-amino-1-(5''-phospho-D- ribosyl)-4-imidazolecarboxamide
- ModelSEED rxn03175 (N-(5'-Phospho-D-ribosylformimino)-5-amino-1- (5''-phospho-D-ribosyl)-4-imidazolecarboxamide ketol-isomerase; (5''-phospho-D-ribosyl)-4-imidazolecarboxamide ketol-isomerase; 1-(5-phospho-beta-D-ribosyl)-5-[(5-phospho-beta-D-ribosylamino)methylideneamino]imidazole-4-carboxamide aldose-ketose-isomerase; 1-(5-phosphoribosyl)-5-[(5-phosphoribosylamino)methylideneamino)imidazole-4-carboxamide isomerase; 1-(5-phosphoribosyl)-5-[(5-phosphoribosylamino)methylideneamino)imidazole-4-carboxamide isomerase (irreversible); 1-(5-phosphoribosyl)-5-[(5-phosphoribosylamino)methylideneamino]imidazole-4-carboxamide aldose-ketose-isomerase; 1-(5-phosphoribosyl)-5-[(5-phosphoribosylamino)methylideneamino]imidazole-4-carboxamide isomerase; 1-(5-phosphoribosyl)-5-[(5-phosphoribosylamino)methylideneamino]imidazole-4-carboxamide ketol-isomerase; N-(5'-Phospho-D-ribosylformimino)-5-amino-1-; N-(5'-phospho-D-ribosylformimino)-5-amino-1- (5''-phospho-D-ribosyl)-4-imidazolecarboxamide ketol-isomerase; N-(5'-phospho-D-ribosylformimino)-5-amino-1-(5''-phosphoribosyl)-4-imidazolecarboxamide isomerase; N-(phosphoribosylformimino) aminophosphoribosylimidazolecarboxamide isomerase; R04640; n-(5'-phospho-d-ribosylformimino)-5-amino-1-(5''-phosphoribosyl)-4- imidazole carboxamide isomerase; phosphoribosylformimino-5-aminoimidazole carboxamide ribotide isomerase; phosphoribosylformiminoaminophosphoribosylimidazolecarboxamide isomerase): phosphoribosylformiminoaicar-phosphate = phosphoribulosylformimino-AICAR-phosphate
- ModelSEED rxn20608 (1-(5-phosphoribosyl)-5-[(5-phosphoribosylamino)methylideneamino]imidazole-4-carboxamide ketol-isomerase; (5''-phospho-D-ribosyl)-4-imidazolecarboxamide ketol-isomerase; 1-(5-phospho-beta-D-ribosyl)-5-[(5-phospho-beta-D-ribosylamino)methylideneamino]imidazole-4-carboxamide aldose-ketose-isomerase; 1-(5-phosphoribosyl)-5-[(5-phosphoribosylamino)methylideneamino)imidazole-4-carboxamide isomerase; 1-(5-phosphoribosyl)-5-[(5-phosphoribosylamino)methylideneamino)imidazole-4-carboxamide isomerase (irreversible); 1-(5-phosphoribosyl)-5-[(5-phosphoribosylamino)methylideneamino]imidazole-4-carboxamide aldose-ketose-isomerase; 1-(5-phosphoribosyl)-5-[(5-phosphoribosylamino)methylideneamino]imidazole-4-carboxamide isomerase; N-(5'-Phospho-D-ribosylformimino)-5-amino-1-; N-(5'-Phospho-D-ribosylformimino)-5-amino-1- (5''-phospho-D-ribosyl)-4-imidazolecarboxamide ketol-isomerase; N-(5'-phospho-D-ribosylformimino)-5-amino-1- (5''-phospho-D-ribosyl)-4-imidazolecarboxamide ketol-isomerase; N-(5'-phospho-D-ribosylformimino)-5-amino-1-(5''-phosphoribosyl)-4-imidazolecarboxamide isomerase; N-(phosphoribosylformimino) aminophosphoribosylimidazolecarboxamide isomerase; PRIBFAICARPISOM-RXN.d; n-(5'-phospho-d-ribosylformimino)-5-amino-1-(5''-phosphoribosyl)-4- imidazole carboxamide isomerase; phosphoribosylformimino-5-aminoimidazole carboxamide ribotide isomerase; phosphoribosylformiminoaminophosphoribosylimidazolecarboxamide isomerase): phosphoribosylformiminoaicar-phosphate = phosphoribulosylformimino-AICAR-phosphate
- VMH PRMICI: 1-(5-Phosphoribosyl)-5-[(5-phosphoribosylamino)methylideneamino]imidazole-4-carboxamide => 5-[(5-phospho-1-deoxyribulos-1-ylamino)methylideneamino]-1-(5-phosphoribosyl)imidazole-4-carboxamide
